Relations between molecules in a Homo sapiens pathway from PathBank.
The pairs below are inferred automatically from reactions and complexes. Any citations are for those, not for the pair itself.

REN catalyses a step that precedes the step catalysed by ACE.
Angiotensin I is consumed under control of ACE.
Angiotensin I is used to produce Ile(5)-angiotensin II.
fosinopril is used to produce fosinoprilat.
ACE controls production of Ile(5)-angiotensin II.
REN controls production of Angiotensin I.

Genes (2): ACE, REN
Small molecules (4): Angiotensin I; Ile(5)-angiotensin II; fosinopril; fosinoprilat

Pathway: Fosinopril Action Pathway